Reaction: SGFRK(DNP)-NH2 + ABZ-VLQ = ABZ-VLQSGFRK(DNP)-NH2 + H2O
Not balanced or not checked.
Compounds:
- SGFRK(DNP)-NH2 (MNXM1137571; sabiorkM:32426)
- ABZ-VLQ (MNXM1137576; sabiorkM:32434)
- ABZ-VLQSGFRK(DNP)-NH2 (MNXM1137577; sabiorkM:32435)
- H2O (WATER; mnx:WATER), H2O, charge 0, SMILES [H]O[H]

The same reaction in each source database:
- SABIO-RK: H2O + ABZ-VLQSGFRK(DNP)-NH2 = SGFRK(DNP)-NH2 + ABZ-VLQ

Names: SARS coronavirus main proteinase
EC numbers: 3.4.22.69 (SARS coronavirus main proteinase)
Source identifiers: SABIO-RK 15939
MetaNetX MNXR195299
